# Nuclear membrane
Organism: Homo sapiens
Source: HPA subcellular, location

Members (281):
- AAAS, AARSD1, ABHD18, ADGRG5, ADPRH, AEN, AHCTF1, AK9, AKIRIN1, AMPD3, ANKRD17, ANXA5, AP3B1, ARFGAP1, ARHGAP10, ARL6IP6, ARMCX6, ATP5MF, ATP6V1B1, BLTP3A, BRAP, BRIP1, BTNL9, C11orf42, C22orf31, C2orf68, C5orf22, C6orf141, CACNA1D, CAPN8, CASC3, CCDC125, CCDC34, CCDC71, CCDC77, CDH5, CDIPT, CDK4, CEMIP, CERS2, CERS5, CES3, CFAP43, CFAP53, CIMIP2C, CLK1, CMSS1, CPNE1, CREB3L4, CRY1
- CYP2B6, CYTL1, DBX2, DCTN5, DHRS4, DHX37, DIRAS3, DNAJA4, DNAJB12, DNAJB2, DTX2, DUSP2, EBP, ECEL1, EMD, ENDOD1, EOGT, EPHA3, FA2H, FADS2, FAM120C, FAM135B, FAM169A, FAM181B, FUT11, FZD3, FZR1, GAPDH, GCH1, GDF6, GLE1, GPR37, GRK5, GTF3C3, GTPBP4, GUCA1B, HABP4, HAND1, HEY1, HMGA1, HOXA7, HRCT1, HS6ST3, ICAM3, INPP4A, INTS14, IPO5, IQCE, KCNC1, KCNJ13
- KDR, KIAA0930, KIAA1549, KIAA1586, KIAA1614, KLHDC2, KLHL11, KLK6, KLK7, KPNA4, KPNB1, KRT77, KRTAP25-1, LBR, LCORL, LEMD2, LEMD3, LFNG, LHX1, LMNB1, LMNB2, LRR1, LRRK2, MAD1L1, MAD2L1BP, MCM3AP, METRN, MFSD10, MINDY3, MLX, MPL, MRGPRF, MRPS14, MRPS23, MRTO4, MX1, NANP, NAV3, NBAS, NDC1, NDUFB4, NHSL1, NKX2-6, NOPCHAP1, NPAS4, NR4A1, NRM, NTRK3, NUDT9, NUP107
- NUP133, NUP153, NUP155, NUP35, NUP42, NUP50, NUP62, PAK5, PCDHB4, PDE4D, PHF11, PHF20, PIK3C2B, PLRG1, POM121, POM121C, POMZP3, PRNP, PROCA1, QRICH2, RAB29, RADIL, RAMP1, RANBP17, RANBP2, RANGAP1, RAP1GAP2, RB1CC1, RBMX2, RETREG3, REXO5, RFX7, RGPD1, RGPD2, RGPD3, RGPD4, RGPD6, RGPD8, RIF1, RNF6, RTEL1, SAMD15, SCAI, SDCBP, SEC11A, SEC11C, SHPRH, SIPA1L2, SIX2, SLA
- SLC16A3, SLC2A13, SLC5A1, SMIM13, SMOX, SMPD4, SNAPC4, SOX17, SPANXN4, SPRR4, SSPN, STX1A, STX1B, STX2, STX3, SULT1E1, SUMO1, SUN1, SUN2, SURF4, SYNE1, SYNE2, SYNE3, TAF3, TBC1D19, TCHHL1, TENT4A, TET1, TFDP1, TFDP3, THAP7, TIAM1, TIGD3, TMEM109, TMEM154, TMEM175, TMEM201, TMEM205, TMEM209, TMEM221, TMEM223, TMEM47, TMPO, TMX4, TNFAIP2, TNFSF15, TNKS, TNRC18, TOR1A, TOR1AIP1
- TPR, TTC12, TTLL2, UPK3A, UTP18, XPO1, YEATS4, ZBED1, ZBTB1, ZBTB41, ZBTB9, ZC3H12C, ZC3HC1, ZCCHC14, ZDHHC16, ZFP82, ZNF124, ZNF20, ZNF213, ZNF224, ZNF292, ZNF324, ZNF383, ZNF398, ZNF442, ZNF474, ZNF484, ZNF487, ZNF626, ZNF665, ZNF749